Reaction: NADH (MNXM10) + Ultra-long-chain di-unsaturated trans-2-enoyl-[acyl-carrier protein] (MNXM1562571) + H(+) (MNXM1) = Ultra-long-chain di-unsaturated acyl-[acyl-carrier protein] (MNXM1562568) + NAD(+) (MNXM8)
Mass and charge balanced.
Compounds:
- NADH (MNXM10; chebi:57945), C21H27N7O14P2, charge -2, SMILES NC(=O)C1=CN([C@@H]2O[C@H](COP(=O)([O-])OP(=O)([O-])OC[C@H]3O[C@@H](N4C=NC5=C4N=CN=C5N)[C@H](O)[C@@H]3O)[C@@H](O)[C@H]2O)C=CC1
- Ultra-long-chain di-unsaturated trans-2-enoyl-[acyl-carrier protein] (MNXM1562571; keggC:C22872), C5H6OS*2, charge 0, SMILES [*]CC/C=C/C(=O)S[*]
- H(+) (MNXM1; mnx:PROTON), H, charge 1, SMILES [H+]
- Ultra-long-chain di-unsaturated acyl-[acyl-carrier protein] (MNXM1562568; keggC:C22869), C5H8OS*2, charge 0, SMILES [*]CCCCC(=O)S[*]
- NAD(+) (MNXM8; chebi:57540), C21H26N7O14P2, charge -1, SMILES NC(=O)C1=CC=C[N+]([C@@H]2O[C@H](COP(=O)([O-])OP(=O)([O-])OC[C@H]3O[C@@H](N4C=NC5=C4N=CN=C5N)[C@H](O)[C@@H]3O)[C@@H](O)[C@H]2O)=C1

The same reaction in each source database:
- KEGG: Ultra-long-chain di-unsaturated acyl-[acyl-carrier protein] + NAD+ <=> Ultra-long-chain di-unsaturated trans-2-enoyl-[acyl-carrier protein] + NADH + H+

Names: ultra-long-chain-di-unsaturated-acyl-[acyl-carrier protein]:NAD+ oxidoreductase; meromycolic acid enoyl-[acyl-carrier-protein] reductase
EC numbers: 1.3.1.118 (meromycolic acid enoyl-[acyl-carrier-protein] reductase)
Source identifiers: KEGG R13273
MetaNetX MNXR199271
